C1c-C2b:O1a-*:C1c+C6a-C2c+C6a; C1c-C2c:*-*:C1c+C1c+C6a-C1c+C2b+C6a
KEGG reaction class RC01046 (atom-type changes at the reaction centre, the different atoms and the matched atoms)

Substrate-product pairs:
- 2-Isopropylmaleate / (2R,3S)-3-Isopropylmalate

Reactions:
- (2R,3S)-3-Isopropylmalate <=> 2-Isopropylmaleate + H2O (R04001)

Pathways:
- Valine, leucine and isoleucine biosynthesis (rn00290)
- Biosynthesis of secondary metabolites (rn01110)
- 2-Oxocarboxylic acid metabolism (rn01210)

Orthologs:
- 3-isopropylmalate dehydratase [EC:4.2.1.33] (K01702)
- 3-isopropylmalate/(R)-2-methylmalate dehydratase large subunit [EC:4.2.1.33 4.2.1.35] (K01703)
- 3-isopropylmalate/(R)-2-methylmalate dehydratase small subunit [EC:4.2.1.33 4.2.1.35] (K01704)
- 3-isopropylmalate/methylthioalkylmalate dehydratase small subunit [EC:4.2.1.33 4.2.1.170] (K21359)
